Pathway: pentose phosphate pathway
Organism: Chlamydia trachomatis serovar D (strain ATCC VR-885 / DSM 19411 / UW-3/Cx)

Class: Carbohydrate degradation

Sub-pathway: D-ribose 5-phosphate from D-ribulose 5-phosphate (non-oxidative stage)
Step 1 of 1: Ribose-5-phosphate isomerase A, gene rpiA (CT_213), UniProt O84215, EC 5.3.1.6
  aldehydo-D-ribose 5-phosphate = D-ribulose 5-phosphate [RHEA:14657]
  Function: Catalyzes the reversible conversion of ribose-5-phosphate to ribulose 5-phosphate.
  Evidence for the pathway: by sequence model

Sub-pathway: D-glyceraldehyde 3-phosphate and beta-D-fructose 6-phosphate from D-ribose 5-phosphate and D-xylulose 5-phosphate (non-oxidative stage)
Step 2 of 3: Transaldolase, gene tal (CT_313), UniProt O84315, EC 2.2.1.2
  D-sedoheptulose 7-phosphate + D-glyceraldehyde 3-phosphate = D-erythrose 4-phosphate + beta-D-fructose 6-phosphate [RHEA:17053]
  Location: Cytoplasm
  Evidence for the pathway: by sequence model

Sub-pathway: D-ribulose 5-phosphate from D-glucose 6-phosphate (oxidative stage)
Step 1 of 3: Glucose-6-phosphate 1-dehydrogenase, gene zwf (CT_185), UniProt O84188, EC 1.1.1.49
  D-glucose 6-phosphate + NADP(+) = 6-phospho-D-glucono-1,5-lactone + NADPH + H(+) [RHEA:15841]
  Function: Catalyzes the oxidation of glucose 6-phosphate to 6-phosphogluconolactone.
  Evidence for the pathway: by sequence model
Step 2 of 3: 6-phosphogluconolactonase, gene pgl (CT_186), UniProt O84189, EC 3.1.1.31
  6-phospho-D-glucono-1,5-lactone + H2O = 6-phospho-D-gluconate + H(+) [RHEA:12556]
  Function: Hydrolysis of 6-phosphogluconolactone to 6-phosphogluconate.
Step 3 of 3: 6-phosphogluconate dehydrogenase, decarboxylating, gene gnd (CT_063), UniProt O84066, EC 1.1.1.44
  6-phospho-D-gluconate + NADP(+) = D-ribulose 5-phosphate + CO2 + NADPH [RHEA:10116]
  Function: Catalyzes the oxidative decarboxylation of 6-phosphogluconate to ribulose 5-phosphate and CO(2), with concomitant reduction of NADP to NADPH.
  Evidence for the pathway: by similarity
